Organism: Bacillus cereus (strain AH187)

Member: Pyridoxal 5'-phosphate synthase subunit PdxS, gene pdxS (BCAH187_A0016), UniProt B7HPS6, EC 4.3.3.6
  aldehydo-D-ribose 5-phosphate + D-glyceraldehyde 3-phosphate + L-glutamine = pyridoxal 5'-phosphate + L-glutamate + phosphate + 3 H2O + H(+) [RHEA:31507]
  Function: Catalyzes the formation of pyridoxal 5'-phosphate from ribose 5-phosphate (RBP), glyceraldehyde 3-phosphate (G3P) and ammonia. The ammonia is provided by the PdxT subunit. Can also use ribulose 5-phosphate and dihydroxyacetone phosphate as substrates, resulting from enzyme-catalyzed isomerization of RBP and G3P, respectively.
  Evidence for the pathway: by sequence model
Member: Pyridoxal 5'-phosphate synthase subunit PdxT, gene pdxT (BCAH187_A0017), UniProt B7HPS7, EC 4.3.3.6, 3.5.1.2
  aldehydo-D-ribose 5-phosphate + D-glyceraldehyde 3-phosphate + L-glutamine = pyridoxal 5'-phosphate + L-glutamate + phosphate + 3 H2O + H(+) [RHEA:31507]
  L-glutamine + H2O = L-glutamate + NH4(+) [RHEA:15889]
  Evidence for the pathway: by sequence model

Pathway: pyridoxal 5'-phosphate biosynthesis (cofactor biosynthesis) in Bacillus cereus (strain AH187).
